glutamate---methylamine ligase
EC 6.3.4.12
Class: Ligases > Forming carbon-nitrogen bonds > Other carbon-nitrogen ligases
Systematic name: L-glutamate:methylamine ligase (ADP-forming)
Also called: gamma-glutamylmethylamide synthetase

## Reaction
  ATP + L-glutamate + methylamine = ADP + phosphate + N5-methyl-L-glutamine

## Reactions in KEGG
  ATP + L-Glutamate + Methylamine <=> ADP + Orthophosphate + N5-Methyl-L-glutamine (R01585)

## Substrates
  ATP; L-glutamate; methylamine

## Products
  ADP; phosphate; N5-methyl-L-glutamine

## Orthologs
  glutamate---methylamine ligase (gmaS, K01949)

## History
  EC 6.3.4.12 created 1972

## References
  Kung HF and Wagner C. Gamma-glutamylmethylamide. A new intermediate in the metabolism of methylamine. J Biol Chem 244:4136-40 (1969) PMID:5800436
